Glucosyl-Ceramides (cpd27168) in ModelSEED biochemistry

formula C25H48NO8R, charge 0; SMILES *C(=O)N[C@H](CO[C@H]1O[C@@H](CO)[C@H](O)[C@@H](O)[C@H]1O)[C@H](O)CCCCCCCCCCCCCCC

MetaCyc Glucosyl-Ceramides

Formed in:
- H+ + Ceramides + UDP-GLUCOSE <=> UDP + Glucosyl-Ceramides (rxn19284, EC 2.4.1.80)
- Plant-Ceramides-I + UDP-GLUCOSE <=> UDP + H+ + Glucosyl-Ceramides (rxn24443, EC 2.4.1.80)
- O-Glucosylsterols + Plant-Ceramides-I <=> Glucosyl-Ceramides + Sterols (rxn24452, EC 2.4.1.-)
Consumed in:
- Glucosyl-Ceramides <=> 2 H+ + Glucosyl-Cermaides (rxn21652)
- H2O + Glucosyl-Ceramides <=> beta-D-Glucose + SPHINGOSINE-CERAMIDES (rxn38120, EC 3.2.1.45)